Octreotide pamoate (USAN)
KEGG drug D05230

Properties
Formula: C49H66N10O10S2. C23H16O6
Exact mass: 1406.5352
Mol weight: 1407.61

Efficacy
Antineoplastic, Antisecretory (hormone), Somatostatin receptor agonist

Targets
SSTR2

Pathways of the targets
cAMP signaling pathway (hsa04024)
Neuroactive ligand-receptor interaction (hsa04080)
Gastric acid secretion (hsa04971)

Class
Hormonal agent
DG01588  Somatostatin receptor agonist

Classification
Anatomical Therapeutic Chemical (ATC) classification > H SYSTEMIC HORMONAL PREPARATIONS, EXCL. SEX HORMONES AND INSULINS > H01 PITUITARY AND HYPOTHALAMIC HORMONES AND ANALOGUES > H01C HYPOTHALAMIC HORMONES > H01CB Somatostatin and analogues > H01CB02 Octreotide
Drug groups > Hormonal agent > DG01588  Somatostatin receptor agonist > DG00501  Octreotide
Target-based classification of drugs > G Protein-coupled receptors > Rhodopsin family > Somatostatin > SSTR2

Comment
ATC code: H01CB02
Chemical structure group: DG00501
Product (DG00501): D02250<JP> D06495<US>

Cross-references
CAS: 135467-16-2
PubChem: 47206949
LigandBox: D05230
